EC 2.4.1.171: methyl-ONN-azoxymethanol beta-D-glucosyltransferase (BRENDA)
Reaction: UDP-glucose + methyl-ONN-azoxymethanol = UDP + cycasin
Class: Transferases > Glycosyltransferases > Hexosyltransferases
Synonyms: cycasin synthase, glucosyltransferase, uridine diphosphoglucose-methylazoxymethanol, UDPglucose-methylazoxymethanol glucosyltransferase

Tadera, K.; Yagi, F.; Arima, M.; Kobayashi, A. Formation of cycasin from methylazoxymethanol by UDP-glucosyltransferase from leaves of Japanese cycad (1985), Agric. Biol. Chem., 49, 2827-2828.
Organisms: Cycas revoluta
Protein: Thunb., Japanese cycad
Natural substrates and products: UDPglucose + methylazoxymethanol -> UDP + cycasin (biosynthesis of the toxic substance cycasin)
Substrates and products: UDPglucose + methylazoxymethanol -> UDP + cycasin
KM: 0.3 mM for methylazoxymethanol; 1.58 mM for UDPglucose
Source tissue: leaf
pH optimum: 8.3
Temperature optimum: 30 °C (assay at)